Pathway: D-ribose degradation
Organism: Bacillus cereus (strain 03BB102)

Class: Carbohydrate metabolism

Sub-pathway: D-ribose 5-phosphate from beta-D-ribopyranose
Step 1 of 2: D-ribose pyranase, gene rbsD (BCA_0704), UniProt C1EXK2, EC 5.4.99.62
  beta-D-ribopyranose = beta-D-ribofuranose [RHEA:25432]
  Location: Cytoplasm
  Function: Catalyzes the interconversion of beta-pyran and beta-furan forms of D-ribose.
  Evidence for the pathway: by sequence model
